Transport systems of one family in the Transporter Classification Database (Putative transport proteins).

Protein: C0QCR7 - Two component protein (Transcriptional response regulator/sensory box) - Desulfobacterium autotrophicum (strain ATCC 43914 / DSM 3382 / HRM2) - 7 TMS

Protein: A3QE50 - Metal dependent phosphohydrolase - Shewanella loihica (strain ATCC BAA-1088 / PV-4) - 6 TMS

Protein: WP_120737461.1 - HD domain-containing protein - Butyrivibrio sp. CB08 - 8 TMS

Protein: A8ZYW9

Together, these records describe Family 9.B.480 (TC 9.B.480).